MNXR153126: C-3 sterol dehydrogenase (zymosterol)

Reaction: NADH (MNXM10) + CO2 (MNXM13) + zymosterol intermediate 2 (MNXM733492) = NAD(+) (MNXM8) + Zymosterol intermediate 1 (MNXM91328)
Not balanced or not checked.

The same reaction in each source database:
- ModelSEED rxn09625 (C-3 sterol dehydrogenase (zymosterol); C3STDH2): NAD + zymosterol intermediate 1 = NADH + CO2 + zymosterol intermediate 2
